MNXR146041: Phosphatidylinositol 4,5-bisphosphate 3-kinase

Reaction: ATP + Phosphatidylinositol 4,5-bisphosphate = ADP + 1-phosphatidyl-1D-myo-inositol 3,4,5-trisphosphate(7-)
Not balanced or not checked.
Compounds:
- ATP (MNXM3; chebi:30616), C10H12N5O13P3, charge -4, SMILES NC1=NC=NC2=C1N=CN2[C@@H]1O[C@H](COP(=O)([O-])OP(=O)([O-])OP(=O)([O-])[O-])[C@@H](O)[C@H]1O
- Phosphatidylinositol 4,5-bisphosphate (MNXM732423; biggM:pail45p_cho)
- ADP (MNXM40333; chebi:456216), C10H12N5O10P2, charge -3, SMILES NC1=NC=NC2=C1N=CN2[C@@H]1O[C@H](COP(=O)([O-])OP(=O)([O-])[O-])[C@@H](O)[C@H]1O
- 1-phosphatidyl-1D-myo-inositol 3,4,5-trisphosphate(7-) (MNXM726371; biggM:pail345p_cho)
EC numbers: 2.7.1.153 (phosphatidylinositol-4,5-bisphosphate 3-kinase)

The same reaction in each source database:
- BiGG PI45P3K_cho (Phosphatidylinositol 4,5-bisphosphate 3-kinase): ADP C10H12N5O10P2 + H+ + 1-phosphatidyl-1D-myo-inositol 3,4,5-trisphosphate(7-) = ATP C10H12N5O13P3 + Phosphatidylinositol 4,5-bisphosphate
- BiGG PI45P3Kn_cho (Phosphatidylinositol 4,5-bisphosphate 3-kinase, nuclear): ADP C10H12N5O10P2 + H+ + 1-phosphatidyl-1D-myo-inositol 3,4,5-trisphosphate(7-) = ATP C10H12N5O13P3 + Phosphatidylinositol 4,5-bisphosphate
